Category: TNF/NGF
Organism: Homo sapiens
Source: HPMR, mainclass

Members (30):
- CD27, EDA2R, EDAR, FAS, LTBR, NGFR, RELT, TNFRSF10A, TNFRSF10B, TNFRSF10C, TNFRSF10D, TNFRSF11A, TNFRSF11B, TNFRSF12A, TNFRSF13B, TNFRSF13C, TNFRSF14, TNFRSF17, TNFRSF18, TNFRSF1A, TNFRSF1B, TNFRSF21, TNFRSF25, TNFRSF4, TNFRSF6B, TNFRSF8, TNFRSF9, TRAF2, TRAF3, TRAF5